Regulon: PdhR regulon
Organism: Psychromonas sp. CNPT3
Source: RegPrecise 3
Regulator type: Transcription factor
Regulation mode: repressor
Size: 4 genes in 1 operons
Method: comparative genomics reconstruction; positions are relative to the first gene's start codon
Biological process: Pyruvate metabolism
Effector: Pyruvate
Regulator family: GntR/Others
Regulator locus tag: PCNPT3_04354
Regulog: PdhR - Psychromonadaceae/Aeromonadales

Regulated operons:
- pdhR-aceE-aceF-lpdA. Site: ATTGGTCATACCATT at -39 (score 5.8). Genes: pdhR (PCNPT3_04354): Transcriptional repressor for pyruvate dehydrogenase complex; aceE (PCNPT3_04359): Pyruvate dehydrogenase E1 component (EC 1.2.4.1); aceF (PCNPT3_04364): Dihydrolipoamide acetyltransferase component of pyruvate dehydrogenase complex (EC 2.3.1.12); lpdA (PCNPT3_04369): Dihydrolipoamide dehydrogenase (EC 1.8.1.4) / Dihydrolipoamide dehydrogenase of pyruvate dehydrogenase complex (EC 1.8.1.4).
